Candidate Mus musculus genes, from OCR of the figure and alias matching: Apk, Sirt1, Keap1, 106821731

Caption: Probiotic activates metabolites and enzymes that enter the cell through toll-like receptors (TLR) and induced Nrf2-Keap1-ARE pathway. During ROS attack, the redox-sensitive cysteine residues of Keap1 react and disrupt the functional conformation of Keap1, thereby activating Nrf2. Nrf2 translocates towards the nucleus and binds to antioxidant response element (ARE) sequences, activating the transcription of ARE-driven genes, encoding antioxidant enzymes, and detoxifying proteins. ROS mediates the expression of redox-sensitive transcription factor NFκB and further expression of inflammatory cytokines. ROS also activates SIRT1 (Silent information regulator T1), mediated Adenosine monophosphate (AMP)-activated protein kinase (AMPK) pathway.
Paper: Microorganisms: A Potential Source of Bioactive Molecules for Antioxidant Applications. Alka Rani, et al. Molecules. 2021 Feb;26(4):1142. PMC7924645, F3
Pathway figure: Probiotic activates metabolites and enzymes that enter the cell through toll-like receptors (TLR) and induced Nrf2-Keap1-ARE pathway
